Caption: The mechanism and likely genes of which L. reuteri DSM 20016 may use to synthesize folate (vitamin B9). The lower part of this pathway is largely complete.
Paper: In Silico Genomic and Metabolic Atlas of Limosilactobacillus reuteri DSM 20016: An Insight into Human Health. Paisleigh Smythe, et al. Microorganisms. 2022 Jul;10(7):1341. PMC9320016, F19
Pathway figure: In Silico Genomic and Metabolic Atlas of Limosilactobacillus reuteri DSM 20016: An Insight into Human Health
